Curated chemical-gene interactions, Comparative Toxicogenomics Database
Organism: Rattus norvegicus

Effects on cell and tissue processes:
- the compound results in decreased regulation of blood pressure, in Blood Vessels (PMID 6890824)
- the compound results in decreased regulation of heart rate, in Heart (PMID 6890824)
- the compound results in increased regulation of heart rate, in Heart (PMID 6890824)

Compound: fosfedil (MeSH C035950)
